Caption: Biosynthetic pathway of neoxanthin
Paper: Neoxanthin: A Promising Medicinal and Nutritional Carotenoid. Jiarong Zhao, et al. Mar Drugs. 2025 Aug;23(8). PMC12387748, F3
Pathway figure: Neoxanthin: A Promising Medicinal and Nutritional Carotenoid
